Iron-sulfur cluster assembly, impaired leads to Tricarboxylic acid (TCA) cycle, disrupted
Key event relationship 3580, AOP-Wiki
Upstream event: Iron-sulfur cluster assembly, impaired
Downstream event: Tricarboxylic acid (TCA) cycle, disrupted

Part of:
- Increase of intracellular copper leading to cuproptosis via interference with energy metabolism (AOP 590)